Involvements of the studied neurotransmitters in tumor development
Involvement of the Catecholamine Pathway in Glioblastoma Development. Zoltán Kraboth, et al. Cells. 2021 Mar;10(3):549. PMC7998903, F5

Involvements of the studied neurotransmitters in tumor development. This schematic figure illustrates as to how the signal transduction pathways of catecholamines and their associated receptors contribute to tumorigenesis. (A) Signaling pathway of dopamine via DRD2; (B) signaling pathway of norepinephrine or epinephrine via ADRA1D; and (C) interaction of GRKs with GPCRs and non-GPRCs to regulate cell biology and gliomagenesis. VMAT2 = vesicular monoamine transporter 2; GPCR = G protein-coupled receptor; GRK = G protein-coupled receptor kinase; DRD2 = dopamine receptor D2; ADRA1D = alpha-1D adrenoreceptor.

Candidate Homo sapiens genes, from OCR of the figure and alias matching: ADRA1D, DRD2, RAP1GAP2, EGR1, MTOR
